Relations of Homo sapiens CCND2 in PhosphoSitePlus, through Pathway Commons

CCND2 has its phosphorylation controlled by GSK3B [PMID 17486076, 22617229, 24705253, 27843138]; MAPK14 [PMID 17486076, 22617229, 24705253, 27843138].